Curated chemical-gene interactions, Comparative Toxicogenomics Database
Organism: Drosophila melanogaster

The compound results in increased expression of mRNA:
- br, Cyp18a1, Debcl, Hsc70-1, Mef2, MtnA (PMID 36603486)
- Akt (PMID 38016509)

The compound results in increased activity of protein:
- Decay, CASP9, Cat, Gal (PMID 38160779)

The compound results in decreased expression of mRNA:
- Cat, Keap1 (PMID 36603486)
- foxo (PMID 38016509)

The compound results in decreased activity of protein:
- Sod1 (PMID 38160779)

Interactions in context:
- [Cadmium Chloride co-treated with methylmercuric chloride co-treated with the compound co-treated with bisphenol A co-treated with 4-nonylphenol co-treated with Benzo(a)pyrene co-treated with Glyphosate] results in decreased expression of ACT5C mRNA (PMID 36603486)
- [Cadmium Chloride co-treated with methylmercuric chloride co-treated with the compound co-treated with bisphenol A co-treated with 4-nonylphenol co-treated with Benzo(a)pyrene co-treated with Glyphosate] results in decreased expression of ALPHATUB84B mRNA (PMID 36603486)
- [Cadmium Chloride co-treated with methylmercuric chloride co-treated with the compound co-treated with bisphenol A co-treated with 4-nonylphenol co-treated with Benzo(a)pyrene co-treated with Glyphosate] results in decreased expression of CAT mRNA (PMID 36603486)
- [Cadmium Chloride co-treated with methylmercuric chloride co-treated with the compound co-treated with bisphenol A co-treated with 4-nonylphenol co-treated with Benzo(a)pyrene co-treated with Glyphosate] results in decreased expression of CNC mRNA (PMID 36603486)
- [Cadmium Chloride co-treated with methylmercuric chloride co-treated with the compound co-treated with bisphenol A co-treated with 4-nonylphenol co-treated with Benzo(a)pyrene co-treated with Glyphosate] results in decreased expression of CYP18A1 mRNA (PMID 36603486)
- [Cadmium Chloride co-treated with methylmercuric chloride co-treated with the compound co-treated with bisphenol A co-treated with 4-nonylphenol co-treated with Benzo(a)pyrene co-treated with Glyphosate] results in decreased expression of DNAJ-1 mRNA (PMID 36603486)
- [Cadmium Chloride co-treated with methylmercuric chloride co-treated with the compound co-treated with bisphenol A co-treated with 4-nonylphenol co-treated with Benzo(a)pyrene co-treated with Glyphosate] results in decreased expression of ECR mRNA (PMID 36603486)
- [Cadmium Chloride co-treated with methylmercuric chloride co-treated with the compound co-treated with bisphenol A co-treated with 4-nonylphenol co-treated with Benzo(a)pyrene co-treated with Glyphosate] results in decreased expression of HSP23 mRNA (PMID 36603486)
- [Cadmium Chloride co-treated with methylmercuric chloride co-treated with the compound co-treated with bisphenol A co-treated with 4-nonylphenol co-treated with Benzo(a)pyrene co-treated with Glyphosate] results in decreased expression of HSP68 mRNA (PMID 36603486)
- [Cadmium Chloride co-treated with methylmercuric chloride co-treated with the compound co-treated with bisphenol A co-treated with 4-nonylphenol co-treated with Benzo(a)pyrene co-treated with Glyphosate] results in decreased expression of HSP83 mRNA (PMID 36603486)
- [Cadmium Chloride co-treated with methylmercuric chloride co-treated with the compound co-treated with bisphenol A co-treated with 4-nonylphenol co-treated with Benzo(a)pyrene co-treated with Glyphosate] results in decreased expression of IMD mRNA (PMID 36603486)
- [Cadmium Chloride co-treated with methylmercuric chloride co-treated with the compound co-treated with bisphenol A co-treated with 4-nonylphenol co-treated with Benzo(a)pyrene co-treated with Glyphosate] results in decreased expression of MEF2 mRNA (PMID 36603486)
- [Cadmium Chloride co-treated with methylmercuric chloride co-treated with the compound co-treated with bisphenol A co-treated with 4-nonylphenol co-treated with Benzo(a)pyrene co-treated with Glyphosate] results in decreased expression of MET mRNA (PMID 36603486)
- [Cadmium Chloride co-treated with methylmercuric chloride co-treated with the compound co-treated with bisphenol A co-treated with 4-nonylphenol co-treated with Benzo(a)pyrene co-treated with Glyphosate] results in increased expression of MTNA mRNA (PMID 36603486)
- [Cadmium Chloride co-treated with methylmercuric chloride co-treated with the compound co-treated with bisphenol A co-treated with 4-nonylphenol co-treated with Benzo(a)pyrene co-treated with Glyphosate] results in increased expression of MTNB mRNA (PMID 36603486)
- [Cadmium Chloride co-treated with methylmercuric chloride co-treated with the compound co-treated with bisphenol A co-treated with 4-nonylphenol co-treated with Benzo(a)pyrene co-treated with Glyphosate] results in decreased expression of P38A mRNA (PMID 36603486)
- [Cadmium Chloride co-treated with methylmercuric chloride co-treated with the compound co-treated with bisphenol A co-treated with 4-nonylphenol co-treated with Benzo(a)pyrene co-treated with Glyphosate] results in decreased expression of SIRT1 mRNA (PMID 36603486)
- [Cadmium Chloride co-treated with methylmercuric chloride co-treated with the compound co-treated with bisphenol A co-treated with 4-nonylphenol co-treated with Benzo(a)pyrene co-treated with Glyphosate] results in decreased expression of SOD1 mRNA (PMID 36603486)
- [Cadmium Chloride co-treated with methylmercuric chloride co-treated with the compound co-treated with bisphenol A co-treated with 4-nonylphenol co-treated with Benzo(a)pyrene co-treated with Glyphosate] results in decreased expression of TL mRNA (PMID 36603486)

Effects on cell and tissue processes:
- the compound results in decreased acetylcholinesterase activity, in Body Regions (PMID 38160779)
- AKT promotes the reaction [the compound affects determination of adult lifespan] (PMID 38016509)
- the compound affects determination of adult lifespan (PMID 38016509)
- FOXO promotes the reaction [the compound affects determination of adult lifespan] (PMID 38016509)
- [Cadmium Chloride co-treated with methylmercuric chloride co-treated with the compound co-treated with bisphenol A co-treated with 4-nonylphenol co-treated with Benzo(a)pyrene co-treated with Glyphosate] affects larval development (PMID 36603486)
- [[Cadmium Chloride co-treated with methylmercuric chloride co-treated with the compound co-treated with bisphenol A co-treated with 4-nonylphenol co-treated with Benzo(a)pyrene co-treated with Glyphosate] affects larval development] which affects pupation (PMID 36603486)
- the compound affects larval development (PMID 36603486)
- [the compound affects larval development] which affects pupation (PMID 36603486)
- the compound results in decreased monoamine oxidase activity, in Body Regions (PMID 38160779)
- the compound results in increased negative regulation of eclosion, in Ovum, Embryo, Nonmammalian (PMID 38016509)
- the compound results in increased negative regulation of glutathione biosynthetic process, in Body Regions (PMID 38160779)
- the compound results in increased negative regulation of locomotion, in Torso, Foot (PMID 38016509)
- the compound results in decreased porphobilinogen synthase activity, in Body Regions (PMID 38160779)
- the compound results in increased positive regulation of lipid catabolic process, in Body Regions (PMID 38160779)
- the compound results in increased positive regulation of protein oxidation, in Body Regions (PMID 38160779)

Compound: Diethylhexyl Phthalate (MeSH D004051)
